CYP2C19 inducer
KEGG drug group DG02885

[Class]
- Metabolizing enzyme inducer

[Members]
- D00427  Ritonavir (JAN/USP/INN)  <JP/US>
- D10801  Letermovir (JAN/USAN/INN)  <JP/US>
- D11040  Apalutamide (JAN/INN)  <JP/US>
